Pathway: lipid IV(A) biosynthesis
Organism: Pectobacterium atrosepticum (strain SCRI 1043 / ATCC BAA-672) (Erwinia carotovora subsp. atroseptica)

Class: Glycolipid biosynthesis

Sub-pathway: lipid IV(A) from (3R)-3-hydroxytetradecanoyl-[acyl-carrier-protein] and UDP-N-acetyl-alpha-D-glucosamine
Step 1 of 6: Acyl-[acyl-carrier-protein]--UDP-N-acetylglucosamine O-acyltransferase, gene lpxA (ECA1043), UniProt Q6D8D1, EC 2.3.1.129
  a (3R)-hydroxyacyl-[ACP] + UDP-N-acetyl-alpha-D-glucosamine = a UDP-3-O-[(3R)-3-hydroxyacyl]-N-acetyl-alpha-D-glucosamine + holo-[ACP] [RHEA:67812]
  Location: Cytoplasm
  Evidence for the pathway: by sequence model
Step 2 of 6: UDP-3-O-acyl-N-acetylglucosamine deacetylase, gene lpxC (ECA3809), UniProt Q6D0I9, EC 3.5.1.108
  a UDP-3-O-[(3R)-3-hydroxyacyl]-N-acetyl-alpha-D-glucosamine + H2O = a UDP-3-O-[(3R)-3-hydroxyacyl]-alpha-D-glucosamine + acetate [RHEA:67816]
  Cofactors: Zn(2+)
  Function: Catalyzes the hydrolysis of UDP-3-O-myristoyl-N-acetylglucosamine to form UDP-3-O-myristoylglucosamine and acetate, the committed step in lipid A biosynthesis.
  Evidence for the pathway: by sequence model
Step 3 of 6: UDP-3-O-(3-hydroxymyristoyl)glucosamine N-acyltransferase, gene lpxD (ECA1041), UniProt Q6D8D3, EC 2.3.1.191
  a UDP-3-O-[(3R)-3-hydroxyacyl]-alpha-D-glucosamine + a (3R)-hydroxyacyl-[ACP] = a UDP-2-N,3-O-bis[(3R)-3-hydroxyacyl]-alpha-D-glucosamine + holo-[ACP] + H(+) [RHEA:53836]
  UDP-3-O-[(3R)-3-hydroxytetradecanoyl]-alpha-D-glucosamine + (3R)-hydroxytetradecanoyl-[ACP] = UDP-2-N,3-O-bis[(3R)-3-hydroxytetradecanoyl]-alpha-D-glucosamine + holo-[ACP] + H(+) [RHEA:17817]
  Evidence for the pathway: by sequence model
Step 4 of 6: UDP-2,3-diacylglucosamine hydrolase, gene lpxH (ECA3155), UniProt Q6D2E1, EC 3.6.1.54
  UDP-2-N,3-O-bis[(3R)-3-hydroxytetradecanoyl]-alpha-D-glucosamine + H2O = 2-N,3-O-bis[(3R)-3-hydroxytetradecanoyl]-alpha-D-glucosaminyl 1-phosphate + UMP + 2 H(+) [RHEA:25213]
  Cofactors: Mn(2+)
  Location: Cell inner membrane; Peripheral membrane protein; Cytoplasmic side
  Function: Hydrolyzes the pyrophosphate bond of UDP-2,3-diacylglucosamine to yield 2,3-diacylglucosamine 1-phosphate (lipid X) and UMP by catalyzing the attack of water at the alpha-P atom. Involved in the biosynthesis of lipid A, a phosphorylated glycolipid that anchors the lipopolysaccharide to the outer membrane of the cell.
  Evidence for the pathway: by sequence model
Step 5 of 6: Lipid-A-disaccharide synthase, gene lpxB (ECA1044), UniProt Q6D8D0, EC 2.4.1.182
  2-N,3-O-bis[(3R)-3-hydroxytetradecanoyl]-alpha-D-glucosaminyl 1-phosphate + UDP-2-N,3-O-bis[(3R)-3-hydroxytetradecanoyl]-alpha-D-glucosamine = lipid A disaccharide (E. coli) + UDP + H(+) [RHEA:22668]
  a lipid X + a UDP-2-N,3-O-bis[(3R)-3-hydroxyacyl]-alpha-D-glucosamine = a lipid A disaccharide + UDP + H(+) [RHEA:67828]
  Function: Condensation of UDP-2,3-diacylglucosamine and 2,3-diacylglucosamine-1-phosphate to form lipid A disaccharide, a precursor of lipid A, a phosphorylated glycolipid that anchors the lipopolysaccharide to the outer membrane of the cell.
  Evidence for the pathway: by sequence model
Step 6 of 6: Tetraacyldisaccharide 4'-kinase, gene lpxK (ECA2556), UniProt Q6D438, EC 2.7.1.130
  a lipid A disaccharide + ATP = a lipid IVA + ADP + H(+) [RHEA:67840]
  Evidence for the pathway: by sequence model
